Epilepsy, Tonic-Clonic, Familial
Organism: Homo sapiens
Source: DisGeNet, disease

Members (10):
- BCHE, BDNF, CYP2D6, FGF2, HBEGF, NES, NGF, NTF3, OXT, POMC